Pathway figure: Comparative Transcriptomic Profiles of Differentiated Adipocytes Provide Insights into Adipogenesis Mechanisms of Subcutaneous and Intramuscular Fat Tissues in Pigs
Paper: Comparative Transcriptomic Profiles of Differentiated Adipocytes Provide Insights into Adipogenesis Mechanisms of Subcutaneous and Intramuscular Fat Tissues in Pigs. Pan Zhang, et al. Cells. 2022 Feb;11(3):499. PMC8834144, F8
Text mining of the figure suggests these Homo sapiens genes: BCKDHA, FGF1, PFKL, CA13, CHST15, THBS3, GALNT6, CD86, FOS, MTHFD2, FAS, CAT, DGKD, CYCS, CFLAR, PLK2
Text mining of the figure suggests these Mus musculus genes: Bckdha, Fgf1, Pfkl, Chst15, Thbs3, Galnt6, Cd86, Fos, Ng, Mthfd2, Fas, Cat, tp, Cm, Dgkd, Cycs, Cflar, Tl, Plk2, ac

Caption: Co-expressed network construction. (a) Co-expressed network of differentially expressed miRNAs (DE-miRNAs) from subcutaneous adipocyte and their targeted differentially expressed genes (DEGs) involved in pathways related to fat metabolism and glucose metabolism. (b) Co-expressed network of DE-miRNAs from intramuscular adipocytes and their targeted DEGs involved in pathways related to fat metabolism and glucose metabolism. Green represents the differential miRNA, red is the KEGG signaling pathway involved in the target gene, and gray represents the target gene of the miRNA.
